L-valine biosynthesis in Xylella fastidiosa (strain 9a5c)

Class: Amino-acid biosynthesis

Sub-pathway: L-valine from pyruvate
Step 2 of 4: Ketol-acid reductoisomerase (NADP(+)), gene ilvC (XF_1822), UniProt Q9PCF9, EC 1.1.1.86
  (2R)-2,3-dihydroxy-3-methylbutanoate + NADP(+) = (2S)-2-acetolactate + NADPH + H(+) [RHEA:22068]
  (2R,3R)-2,3-dihydroxy-3-methylpentanoate + NADP(+) = (S)-2-ethyl-2-hydroxy-3-oxobutanoate + NADPH + H(+) [RHEA:13493]
  Cofactors: Mg(2+)
  Evidence for the pathway: by sequence model
Step 3 of 4: Dihydroxy-acid dehydratase, gene ilvD (XF_0099), UniProt Q9PH47, EC 4.2.1.9
  (2R)-2,3-dihydroxy-3-methylbutanoate => 3-methyl-2-oxobutanoate + H2O [RHEA:24809]
  (2R,3R)-2,3-dihydroxy-3-methylpentanoate => (S)-3-methyl-2-oxopentanoate + H2O [RHEA:27694]
  Cofactors: [2Fe-2S] cluster, Mg(2+)
  Evidence for the pathway: by sequence model
